IGBP1 (immunoglobulin binding protein 1)
Homo sapiens, PhosphoSitePlus regulatory sites

Protein type: Motility/polarity/chemotaxis; Phosphatase, regulatory subunit
UniProt: P78318

Modified sites with a known effect (1):
- K287 ubiquitylation: LPDQGIAkAAPEEFR | domain TAP42 | function: protein degradation | PMID 23740247
